Pathway figure: Rapidly induced cell autonomous bypass signaling
Paper: Mechanisms of rapid cancer cell reprogramming initiated by targeted receptor tyrosine kinase inhibitors and inherent therapeutic vulnerabilities. Emily K. Kleczko, et al. Mol Cancer. 2018;17:60. PMC5817864, Fig. 1
Automatic matches of the figure's words to Homo sapiens gene names (unchecked): EGFR, TGFB2, IL6, FGFR2, FGFR3, JAK1, STAT3

Caption: Rapidly induced cell autonomous bypass signaling. a Using EGFR mutated lung tumors as an example, oncogenic EGFR signals through the MEK/ERK pathway to drive growth and survival, but also suppresses FGFR2, FGFR3 and TGFβ2 expression. b Upon treatment with EGFR-specific TKIs, MEK/ERK activity is inhibited to reduce growth and survival signaling, but also de-represses alternative bypass growth and survival pathways including FGFR2, FGFR3, TGFβ2 and IL6. EGFR TKIs increase NFκB pathway activity which may drive expression of IL6 []. These transcriptional changes result in establishment of emergent autocrine loops to ensure the continued growth and survival of the tumor in the presence of an EGFR inhibitor
